Pathway: lipoteichoic acid biosynthesis
Organism: Staphylococcus carnosus (strain TM300)

Class: Cell wall biogenesis

Member: D-alanyl carrier protein, gene dltC (Sca_0536), UniProt B9DIY6
  Location: Cytoplasm
  Function: Carrier protein involved in the D-alanylation of lipoteichoic acid (LTA). The loading of thioester-linked D-alanine onto DltC is catalyzed by D-alanine--D-alanyl carrier protein ligase DltA. The DltC-carried D-alanyl group is further transferred to cell membrane phosphatidylglycerol (PG) by forming an ester bond, probably catalyzed by DltD. D-alanylation of LTA plays an important role in modulating the properties of the cell wall in Gram-positive bacteria, influencing the net charge of the cell wall.
  Evidence for the pathway: by sequence model
